alpha-resorcylic acid
Homo sapiens, Comparative Toxicogenomics Database, MeSH C076950

Interactions in context:
- ALB protein binds to and affects the transport of alpha-resorcylic acid (PMID 8831264)
